Pro-inflammatory C-X-C motif chemokines (CXCs) play a crucial role in the progression and development of breast cancer in aged patients, postmenopausal women, animal models, and senescent cells
Age-related and postmenopausal breast cancer progression and treatment management: The significance of pro-inflammatory cytokines and CXC chemokines. Amin Ullah, et al. Genes Dis. 2025 Sep;12(5). PMC12205809, F6

Pro-inflammatory C-X-C motif chemokines (CXCs) play a crucial role in the progression and development of breast cancer in aged patients, postmenopausal women, animal models, and senescent cells. (A1) The overexpression of CXCL1 leads to invasion and migration in breast cancer cells through the nuclear factor-kappa B (NF-kB)/SRY-box transcription factor 4 (SOX4) pathway. On the other hand, a high number of CXC chemokines are associated with the expression of osteopontin (OPN), which promotes tumor invasiveness and progression and reduces the overall survival (OS) rate. (A2) In the breast cancer mouse model, the primary breast cancer alters the lipid metabolism of lung fibroblasts by acetyl-CoA carboxylase alpha (ACACA) down-regulation. Lung fibroblasts convert to a senescent phenotype, which increases the recruitment of granulocyte myeloid-derived suppressor cells (G-MDSCs) by CXCL1 production, which induces an inflammatory lung microenvironment. (B1) Therapy-induced senescent epithelial cells can secrete senescence-associated secretory phenotype (SASP) factors that promote the invasion of breast cancer cells through the CXCL11/CXCR3/Ak strain transforming (AKT)/extracellular signal-regulated kinase (ERK) pathway. (B2) In older breast cancer patients, the secretion of TILRR (FREM1 isoform 2) is positively associated with the presence of immune cells like CD4+ and CD8+ T cells, CD86+ M1 macrophages, and the expression levels of CXCL10 and CXCL11. These factors are believed to be indicative of poor OS and recurrence-free survival (RFS). (C) The angiotensin II type I receptor (AGTR1) signaling regulates breast cancer migration and lymph node metastasis through the CXCL12/CXCR4 pathway. AGTR1 increases the level of CXCL12 in the lymph node, which attracts tumors that highly express CXCR4 cells. The mechanism behind AGTR1-induced migration and invasion of tumor cells involves up-regulating CXC12/CXCR4, Via focal adhesion kinase (FAK), and Ras homolog gene family member A (RhoA) molecules. (D) An aged breast cancer patient secretes a significant amount of CXCL13/CXCR5, which leads to lymph node metastasis, vascular invasion, and increased breast cancer cell survival

Possible Homo sapiens genes, matched automatically to the figure's text: CXCL13, CXCL11, CXCR3, CXCL1, CXCL12, CXCR4, CXCL9, CXCL10, CXCL8, SOX4, FREM1, RHOA, ACACA, AGTR1, CXCR5
